SNORD19 (Homo sapiens): relations recorded in Comparative Toxicogenomics Database

SNORD19 is affected by methylparaben [PMID 31745603].